Pik3cg: innate immunity interactions
Curated in InnateDB. Organism: Mus musculus.

- Complex of 3 interactors (physical association). coimmunoprecipitation, dendritic cell, PMID 17008547
- Pik3cg physically interacts with Gna11 (physical interaction). coimmunoprecipitation, T cell, spleen, lymph node, PMID 17998387
- Pik3cg physically interacts with Lck (physical interaction). coimmunoprecipitation, T cell, spleen, lymph node, PMID 17998387
- Pik3cg physically interacts with Zap70 (physical interaction). coimmunoprecipitation, T cell, spleen, lymph node, PMID 17998387
- Rab8a interacts with Pik3cg (physical association). pull down, macrophage, ascites, PMID 25022365